BCL-2 inhibitor
KEGG drug group DG03337
Also called: B-cell lymphoma 2 inhibitor

## Class
  Antineoplastic

## Members
  D10679  Venetoclax (JAN/USAN/INN)  <JP/US>
  Navitoclax
  D09935  Navitoclax (JAN/USAN/INN)
  D09936  Navitoclax dihydrochloride (USAN)
  D08954  Obatoclax mesylate (USAN)
  D12883  Sonrotoclax (USAN/INN)
  D13082  Surzetoclax (USAN/INN)
